EC 3.1.3.74, pyridoxal phosphatase (SABIO-RK enzyme)
Other names: pyridoxal-5'-phosphate phosphohydrolase; vitamine B6 (pyridoxine) phosphatase; PLP phosphatase; vitamin B6-phosphate phosphatase; PNP phosphatase
Class: Hydrolases > Acting on ester bonds > Phosphoric monoester hydrolases

Reactions measured:
- H2O + Pyridoxal phosphate <-> Phosphate + Pyridoxal
- Phosphate + Pyridoxine <-> H2O + Pyridoxine phosphate
- Phosphate + Pyridoxamine <-> H2O + Pyridoxamine phosphate
- H2O + N-(5-Phospho-4-pyridoxyl)benzylamine <-> Phosphate + 4-Pyridoxylbenzylamine
- H2O + N-(5-Phospho-4-pyridoxyl)phenylalanine <-> Phosphate + 4-Pyridoxylphenylalanine
- H2O + 4-Pyridoxic acid 5-phosphate <-> Phosphate + 4-Pyridoxate
- H2O + N-(5-Phospho-4-pyridoxyl)glycine <-> Phosphate + 4-Pyridoxylglycine
- H2O + N-(5-Phospho-4-pyridoxyl)ethanolamine <-> Phosphate + 4-Pyridoxylethanolamine
- H2O + 4-Nitrophenyl phosphate <-> Phosphate + p-Nitrophenol